Birc2: innate immunity interactions
Curated in InnateDB. Organism: Mus musculus.

- Birc2 interacts with Birc3 (physical association). pull down, PMID 15798218
- Birc2 interacts with Csf1r (physical association). coimmunoprecipitation, bone marrow, PMID 24656046
- Birc2 physically interacts with Diablo (physical interaction). anti tag coimmunoprecipitation, kidney cell line, PMID 10929712
- Complex of 10 interactors (physical association). anti bait coimmunoprecipitation, macrophage, bone marrow, PMID 19898473
- Complex of 5 interactors (physical association). anti bait coimmunoprecipitation, B cell, B-lymphoma cell line, PMID 20614026
- Complex of 6 interactors (physical association). coimmunoprecipitation, B cell, splenocyte, PMID 18635759
- Complex of 8 interactors (physical association). anti bait coimmunoprecipitation, macrophage, bone marrow, PMID 19898473
- Complex of 8 interactors (physical association). coimmunoprecipitation, B cell, splenocyte, PMID 18635759
- Complex of 9 interactors (physical association). coimmunoprecipitation, B cell, splenocyte, PMID 18635759